# dynamin GTPase
EC 3.6.5.5
Class: Hydrolases > Acting on acid anhydrides > Acting on GTP to facilitate cellular and subcellular movement
Systematic name: GTP phosphohydrolase (vesicle-releasing)

Reaction:
- GTP + H2O = GDP + phosphate

Reactions in KEGG:
- GTP + H2O <=> GDP + Orthophosphate (R00335)

Substrates:
- GTP; H2O

Products:
- GDP; phosphate

Comment:
- An enzyme with a molecular mass of about 100 kDa that is involved in endocytosis and is instrumental in pinching off membrane vesicles.

Orthologs:
- dynamin 1-like protein (DNM1L, DNM1, K17065): human DNM1L; budding yeast DNM1; Arabidopsis DRP3B, DRP3A
- dynamin 2 (DNM2, K23484): human DNM2
- optic atrophy protein 1 (OPA1, K17079): human OPA1
- dynamin 1/3 (DNM1_3, K01528): human DNM1, DNM2, DNM3; Arabidopsis ADL6, DL3

History:
- EC 3.6.5.5 created 2000 as EC 3.6.1.50, transferred 2003 to EC 3.6.5.5

References:
- Warnock DE and Schmid SL. Dynamin GTPase, a force-generating molecular switch. Bioessays 18:885-93 (1996) PMID:8939066
- McClure SJ and Robinson PJ. Dynamin, endocytosis and intracellular signalling (review). Mol Membr Biol 13:189-215 (1996) PMID:9116759
- Oh P et al. Dynamin at the neck of caveolae mediates their budding to form transport vesicles by GTP-driven fission from the plasma membrane of endothelium. J Cell Biol 141:101-14 (1998) PMID:9531551
